LATS2 (LATS, large tumor suppressor, homolog 2 (Drosophila))
Signalling relations curated in SPIKE. Organism: Homo sapiens.

- Upstream: MIR31 inhibits (-) LATS2. Real-Time RT-PCR [Liu 2010, PMID 20237410]
- Upstream: MIR373 inhibits (-) LATS2 [Voorhoeve 2006, PMID 16564011]
- Upstream: MIR372 inhibits (-) LATS2 [Voorhoeve 2006, PMID 16564011]
- Upstream: TP53 activates (+) LATS2 by transcription regulation [Aylon 2006, PMID 17015431]
- Upstream: STK3 activates (+) LATS2 by phosphorylation [Chan 2005, PMID 15688006]
- Interacts with: AJUBA (IP) [PMID 16413547]